CEBPD (CCAAT enhancer binding protein delta)
Homo sapiens, CollecTRI2

Regulator class: DNA-binding transcription factor
Content: signed links from curated resources and from text mining of abstracts (ExTRI2); counts in brackets are statements of an increase or a decrease

Activated targets (133):
- SLC9A1 (solute carrier family 9 member A1): ExTRI2, GOA (2 up, 0 down); PMID 8572170
- IL23A (interleukin 23 subunit alpha): ExTRI2, TRRUST, SIGNOR (4 up, 0 down); PMID 23028973
- POU5F1 (POU class 5 homeobox 1): TRRUST, TFactS, DoRothEA_A (2 up, 0 down); PMID 15284209
- CDC27 (cell division cycle 27): ExTRI2, NTNU Curated (4 up, 0 down); PMID 20439707
- TLR4 (toll like receptor 4): ExTRI2, NTNU Curated (2 up, 0 down); PMID 23575666
- FN1 (fibronectin 1): ExTRI2; PMID 37059730
- ANGPTL4 (angiopoietin like 4): ExTRI2; PMID 25889814
- ABCA4 (ATP binding cassette subfamily A member 4): ExTRI2; PMID 33436575
- VEGFC (vascular endothelial growth factor C): ExTRI2 (3 up, 0 down); PMID 21666710
- IRS2 (insulin receptor substrate 2): ExTRI2 (2 up, 0 down); PMID 12186946
- PTGS2 (prostaglandin-endoperoxide synthase 2): ExTRI2, HTRI, TRRUST, TFactS, NTNU Curated, DoRothEA_A (22 up, 2 down); PMID 10956548, 7559624, 20506344, 18820298, 16256955, 10841183, 16397300, 19908286 and 10 more
- BGLAP (bone gamma-carboxyglutamate protein): ExTRI2, GEREDB, NTNU Curated (8 up, 1 down); PMID 16720721, 11668178
- NCF1 (neutrophil cytosolic factor 1): ExTRI2; PMID 29499563
- S100A8 (S100 calcium binding protein A8): ExTRI2; PMID 35543413
- TRIM63 (tripartite motif containing 63): ExTRI2 (2 up, 0 down); PMID 36263449, 25787076
- IL1B (interleukin 1 beta): ExTRI2, TFactS (3 up, 1 down); PMID 8207231, 23523267, 26166618, 34517463
- ALB (albumin): ExTRI2; PMID 1840554
- TLR9 (toll like receptor 9): ExTRI2, GEREDB (2 up, 0 down); PMID 15294971
- ABCB1 (ATP binding cassette subfamily B member 1): ExTRI2 (2 up, 0 down); PMID 27435393
- IL10 (interleukin 10): ExTRI2, CytReg, GEREDB (14 up, 1 down); PMID 12847250, 16871431, 16413748, 22131422, 25958220, 19175796
- TNF (tumor necrosis factor): ExTRI2, TRRUST, TFactS, DoRothEA_A (4 up, 1 down); PMID 10629048, 23523267, 34517463, 31562350, 28392644, 17600275
- DLK1 (delta like non-canonical Notch ligand 1): ExTRI2 (3 up, 0 down); PMID 22507130, 22324440
- AKR1C1 (aldo-keto reductase family 1 member C1): ExTRI2; PMID 36048433
- LEP (leptin): ExTRI2, NTNU Curated (3 up, 0 down); PMID 12524424, 23963458, 25889814
- CYP2A13 (cytochrome P450 family 2 subfamily A member 13): ExTRI2, NTNU Curated (2 up, 0 down); PMID 17148654
- NOBOX (NOBOX oogenesis homeobox): ExTRI2, NTNU Curated (2 up, 0 down); PMID 16720721
- MMP8 (matrix metallopeptidase 8): ExTRI2; PMID 12515729
- OSR2 (odd-skipped related transciption factor 2): ExTRI2 (2 up, 0 down); PMID 16436053
- IFI27 (interferon alpha inducible protein 27): ExTRI2; PMID 17562792
- PCNA (proliferating cell nuclear antigen): ExTRI2; PMID 31562350
- KLF15 (KLF transcription factor 15): ExTRI2; PMID 15664998
- HAMP (hepcidin antimicrobial peptide): ExTRI2 (6 up, 0 down); PMID 28438835, 31108461, 30269025, 30798809
- SLC2A1 (solute carrier family 2 member 1): ExTRI2; PMID 34954904
- FBXO32 (F-box protein 32): ExTRI2 (4 up, 0 down); PMID 25787076, 36263449
- CXCL8 (C-X-C motif chemokine ligand 8): ExTRI2, CytReg (3 up, 1 down); PMID 8999951, 26166618, 34725321, 26270987
- PDGFRA (platelet derived growth factor receptor alpha): ExTRI2, TRRUST, TFactS, GEREDB, NTNU Curated (3 up, 1 down); PMID 11278956, 12130557, 9915775, 10464291, 11557737, 33768129
- FLT4 (fms related receptor tyrosine kinase 4): ExTRI2 (3 up, 0 down); PMID 21666710
- CFD (complement factor D): ExTRI2 (2 up, 0 down); PMID 9421462, 25889814
- TF (transferrin): ExTRI2, GEREDB (2 up, 0 down); PMID 8226864
- MPZ (myelin protein zero): ExTRI2; PMID 14600146
- PSG6 (pregnancy specific beta-1-glycoprotein 6): NTNU Curated; PMID 7646815
- DSG2 (desmoglein 2): ExTRI2; PMID 32997416
- SCGB3A2 (secretoglobin family 3A member 2): ExTRI2, GEREDB; PMID 18632661
- UCP1 (uncoupling protein 1): ExTRI2, TFactS; PMID 15762841, 8003018
- SREBF1 (sterol regulatory element binding transcription factor 1): ExTRI2; PMID 19811452
- SFTPA1 (surfactant protein A1): ExTRI2, GEREDB (3 up, 1 down); PMID 15564781, 12020823, 12020822
- TNFSF11 (TNF superfamily member 11): ExTRI2 (2 up, 0 down); PMID 24753250
- CCL5 (C-C motif chemokine ligand 5): TFactS, CytReg; PMID 11413310
- LCN2 (lipocalin 2): ExTRI2 (2 up, 0 down); PMID 22514649, 20220144
- PRSS12 (serine protease 12): ExTRI2; PMID 26734660
- CCN2 (cellular communication network factor 2): ExTRI2, NTNU Curated (2 up, 0 down); PMID 21382976
- PIAS4 (protein inhibitor of activated STAT 4): ExTRI2; PMID 18477566
- IL6 (interleukin 6): ExTRI2, TFactS, CytReg, GEREDB (23 up, 2 down); PMID 15158360, 29887504, 14600152, 10816606, 8774705, 23523267, 17384995, 34517463 and 8 more
- CXCL3 (C-X-C motif chemokine ligand 3): ExTRI2 (3 up, 1 down); PMID 23028973, 31562350, 25958220, 23177475
- CDKN1C (cyclin dependent kinase inhibitor 1C): ExTRI2; PMID 17562792
- EBF1 (EBF transcription factor 1): TFactS; PMID 17060461
- MBP (myelin basic protein): ExTRI2 (2 up, 0 down); PMID 14600146
- HK2 (hexokinase 2): ExTRI2 (2 up, 0 down); PMID 34954904
- CEBPB (CCAAT enhancer binding protein beta): GEREDB; PMID 1741402, 18703634, 7910803
- CDH1 (cadherin 1): ExTRI2; PMID 31078521
- MMP2 (matrix metallopeptidase 2): ExTRI2 (2 up, 0 down); PMID 26307680, 36776299
- SAA2 (serum amyloid A2): ExTRI2, NTNU Curated; PMID 15812237, 9570146
- S100A9 (S100 calcium binding protein A9): ExTRI2; PMID 35543413
- CCL2 (C-C motif chemokine ligand 2): ExTRI2, CytReg, GEREDB (5 up, 1 down); PMID 12145301, 15829559, 26166618, 23993701, 17384995
- C3 (complement C3): TRRUST, TFactS, NTNU Curated, DoRothEA_A (2 up, 0 down); PMID 8385337, 14725791
- TFAP2A (transcription factor AP-2 alpha): ExTRI2; PMID 25068083, 9421462
- CSF2 (colony stimulating factor 2): NTNU Curated; PMID 22585560
- HBB (hemoglobin subunit beta): ExTRI2, GOA (2 up, 0 down); PMID 15833715
- GSDMD (gasdermin D): ExTRI2; PMID 37315751
- H2AX (H2A.X variant histone): ExTRI2; PMID 24747529
- TLR8 (toll like receptor 8): ExTRI2 (2 up, 0 down); PMID 20829351
- IGF1 (insulin like growth factor 1): ExTRI2, HTRI, TFactS (11 up, 0 down); PMID 19103645, 10187857, 11278589, 9395525, 10614631, 12791769, 15716114, 10801838 and 3 more
- CXCR4 (C-X-C motif chemokine receptor 4): ExTRI2; PMID 21076392, 33953165
- PDGFA (platelet derived growth factor subunit A): ExTRI2 (2 up, 0 down); PMID 31300060
- KDR (kinase insert domain receptor): ExTRI2 (3 up, 0 down); PMID 28881585
- ELANE (elastase, neutrophil expressed): ExTRI2, GEREDB (2 up, 0 down); PMID 8756629
- SERPINE1 (serpin family E member 1): ExTRI2 (3 up, 0 down); PMID 15718495, 16914534
- IGFBP5 (insulin like growth factor binding protein 5): ExTRI2 (2 up, 0 down); PMID 10499512, 16192306
- DDIT3 (DNA damage inducible transcript 3): ExTRI2, TRRUST, NTNU Curated (7 up, 2 down); PMID 20971808, 22347430, 26174226
- CCR6 (C-C motif chemokine receptor 6): ExTRI2; PMID 29469805
- AMELX (amelogenin X-linked): GEREDB; PMID 17704518
- CEBPA (CCAAT enhancer binding protein alpha): ExTRI2, GEREDB (11 up, 0 down); PMID 10373535, 7910803, 10623469, 30597201, 26220403, 7531665, 32786052, 8798413 and 4 more
- PPARG (peroxisome proliferator activated receptor gamma): ExTRI2, TRRUST, SIGNOR, NTNU Curated (36 up, 2 down); PMID 10649448, 18619497, 20971808, 9367890, 12215492, 15284209, 20444940, 12524424 and 16 more
- TNFAIP6 (TNF alpha induced protein 6): ExTRI2, TRRUST, SIGNOR (4 up, 0 down); PMID 23028973
- FUT7 (fucosyltransferase 7): ExTRI2; PMID 29469805
- CXCL1 (C-X-C motif chemokine ligand 1): TRRUST, SIGNOR (3 up, 0 down); PMID 23028973
- SFTPD (surfactant protein D): ExTRI2, TFactS (2 up, 0 down); PMID 11912209, 11596110
- CSF3 (colony stimulating factor 3): ExTRI2, NTNU Curated (3 up, 0 down); PMID 22585560, 29642403
- NFIL3 (nuclear factor, interleukin 3 regulated): ExTRI2; PMID 28752422
- ZBTB16 (zinc finger and BTB domain containing 16): ExTRI2; PMID 24788683
- CRP (C-reactive protein): ExTRI2 (2 up, 0 down); PMID 29644527
- SLC2A4 (solute carrier family 2 member 4): ExTRI2 (3 up, 0 down); PMID 12186946, 9421462
- PTAFR (platelet activating factor receptor): ExTRI2 (2 up, 0 down); PMID 22615380
- IRF1 (interferon regulatory factor 1): ExTRI2; PMID 22347430
- HIF1A (hypoxia inducible factor 1 subunit alpha): ExTRI2 (4 up, 0 down); PMID 25692954, 21666710, 31786195
- OLR1 (oxidized low density lipoprotein receptor 1): ExTRI2; PMID 31562393
- RNF112 (ring finger protein 112): ExTRI2 (2 up, 0 down); PMID 24788683
- CDKN1B (cyclin dependent kinase inhibitor 1B): ExTRI2 (2 up, 0 down); PMID 17562792, 10347224
- EGFR (epidermal growth factor receptor): ExTRI2 (2 up, 0 down); PMID 37059730
- CCL20 (C-C motif chemokine ligand 20): ExTRI2, TRRUST, SIGNOR (5 up, 1 down); PMID 23028973, 34725321, 22347430
- MT1A (metallothionein 1A): TFactS
- HILPDA (hypoxia inducible lipid droplet associated): ExTRI2; PMID 25889814
- PTX3 (pentraxin 3): ExTRI2 (3 up, 0 down); PMID 28859294, 21112127, 36633805, 26124179, 35090088
- AURKC (aurora kinase C): ExTRI2 (3 up, 0 down); PMID 21715338
- PRKDC (protein kinase, DNA-activated, catalytic subunit): ExTRI2; PMID 32661323, 29120412
- ONECUT1 (one cut homeobox 1): ExTRI2; PMID 16440369
- ABCC2 (ATP binding cassette subfamily C member 2): ExTRI2; PMID 27435393
- SOD1 (superoxide dismutase 1): ExTRI2, TRRUST, SIGNOR, GEREDB (7 up, 0 down); PMID 20385105, 29499563
- ASNS (asparagine synthetase (glutamine-hydrolyzing)): ExTRI2; PMID 34065488
- ACTA2 (actin alpha 2, smooth muscle): ExTRI2 (2 up, 0 down); PMID 15339987
- NGF (nerve growth factor): ExTRI2, GEREDB (9 up, 0 down); PMID 9724805, 16632469, 21368058, 15135217
- HDGF (heparin binding growth factor): ExTRI2; PMID 31078734
- ALDH1A2 (aldehyde dehydrogenase 1 family member A2): ExTRI2; PMID 30555939
- MCL1 (MCL1 apoptosis regulator, BCL2 family member): ExTRI2; PMID 34156978
- CAT (catalase): ExTRI2 (2 up, 0 down); PMID 36035213, 30781689
- NOX1 (NADPH oxidase 1): ExTRI2; PMID 19850916
- CASP8 (caspase 8): ExTRI2, TRRUST (2 up, 0 down); PMID 24810056
- XBP1 (X-box binding protein 1): ExTRI2; PMID 24786832
- IL17C (interleukin 17C): ExTRI2; PMID 25492478
- ALOX5AP (arachidonate 5-lipoxygenase activating protein): ExTRI2, HTRI, TFactS, DoRothEA_A; PMID 12571239, 21495793
- EDN1 (endothelin 1): ExTRI2 (2 up, 0 down); PMID 24376792
- ST3GAL4 (ST3 beta-galactoside alpha-2,3-sialyltransferase 4): ExTRI2; PMID 29469805
- MSTN (myostatin): ExTRI2, SIGNOR, GEREDB (11 up, 0 down); PMID 24011072, 20844262, 36263449, 25787076, 31096217
- PLA2G2A (phospholipase A2 group IIA): ExTRI2 (2 up, 0 down); PMID 25035816, 11116053
- TAC1 (tachykinin precursor 1): ExTRI2; PMID 1714459
- GDF15 (growth differentiation factor 15): ExTRI2; PMID 34208730
- NCF2 (neutrophil cytosolic factor 2): ExTRI2; PMID 29499563
- NOS2 (nitric oxide synthase 2): ExTRI2, GEREDB (3 up, 1 down); PMID 12930785, 34517463, 31562350, 9590244
- LTC4S (leukotriene C4 synthase): ExTRI2; PMID 21495793
- BMP4 (bone morphogenetic protein 4): ExTRI2; PMID 28752422
- HP (haptoglobin): ExTRI2, GEREDB, NTNU Curated (5 up, 0 down); PMID 17910034, 15694370, 11027530, 14661730
- KLF5 (KLF transcription factor 5): SIGNOR (2 up, 0 down); PMID 16054042
- LPL (lipoprotein lipase): ExTRI2; PMID 25889814

Repressed targets (50):
- MYC (MYC proto-oncogene, bHLH transcription factor): ExTRI2; PMID 21980073
- RHOA (ras homolog family member A): ExTRI2; PMID 26510742
- VIM (vimentin): ExTRI2; PMID 31078521
- BCL2 (BCL2 apoptosis regulator): ExTRI2; PMID 22347430
- ESR1 (estrogen receptor 1): GEREDB; PMID 15716114
- CDH2 (cadherin 2): ExTRI2; PMID 31078521
- BCL2L11 (BCL2 like 11): ExTRI2, NTNU Curated (0 up, 4 down); PMID 22347430, 31233664
- MYOG (myogenin): ExTRI2; PMID 36263449
- PPARA (peroxisome proliferator activated receptor alpha): ExTRI2; PMID 17616429
- GFAP (glial fibrillary acidic protein): ExTRI2; PMID 14600146
- CCN5 (cellular communication network factor 5): GEREDB; PMID 19135425
- APOC3 (apolipoprotein C3): ExTRI2, NTNU Curated (0 up, 5 down); PMID 9350999, 9295296
- ABCA1 (ATP binding cassette subfamily A member 1): ExTRI2 (1 up, 2 down); PMID 28859294, 33436575
- CYP19A1 (cytochrome P450 family 19 subfamily A member 1): ExTRI2, TRRUST, TFactS, DoRothEA_A (0 up, 3 down); PMID 11994385
- MTOR (mechanistic target of rapamycin kinase): ExTRI2; PMID 21076392
- IVL (involucrin): ExTRI2; PMID 17562792
- MBNL2 (muscleblind like splicing regulator 2): ExTRI2; PMID 32971903
- MIF (macrophage migration inhibitory factor): GEREDB; PMID 18703634
- IL6R (interleukin 6 receptor): ExTRI2 (1 up, 1 down); PMID 35902923, 30262865
- APP (amyloid beta precursor protein): ExTRI2; PMID 26230261
- CEBPD (CCAAT enhancer binding protein delta): NTNU Curated; PMID 10801838
- PAX3 (paired box 3): ExTRI2; PMID 14600146
- VEGFA (vascular endothelial growth factor A): ExTRI2 (1 up, 1 down); PMID 35203290, 36776299
- PRL (prolactin): ExTRI2, TRRUST, NTNU Curated (0 up, 5 down); PMID 10455153, 21980073
- NF1 (neurofibromin 1): ExTRI2; PMID 19854948
- CDKN2A (cyclin dependent kinase inhibitor 2A): ExTRI2; PMID 17562792
- COL1A1 (collagen type I alpha 1 chain): ExTRI2, NTNU Curated (0 up, 3 down); PMID 10796884, 32064648
- CDKN1A (cyclin dependent kinase inhibitor 1A): ExTRI2; PMID 27181204
- MYOD1 (myogenic differentiation 1): ExTRI2; PMID 36263449, 21827279
- AR (androgen receptor): ExTRI2; PMID 26187065
- ICAM1 (intercellular adhesion molecule 1): ExTRI2; PMID 26166618
- SH3PXD2B (SH3 and PX domains 2B): GEREDB; PMID 19233245
- SNCA (synuclein alpha): ExTRI2 (0 up, 7 down); PMID 31209363
- TNNT2 (troponin T2, cardiac type): ExTRI2 (1 up, 2 down); PMID 15257297, 32971903, 14973222
- SKP2 (S-phase kinase associated protein 2): ExTRI2; PMID 20439707
- SNAI2 (snail family transcriptional repressor 2): ExTRI2 (1 up, 2 down); PMID 27181204, 31562393
- THBS1 (thrombospondin 1): ExTRI2 (0 up, 2 down); PMID 25554493, 26208701
- CCNB1 (cyclin B1): ExTRI2; PMID 20439707
- ETS1 (ETS proto-oncogene 1, transcription factor): ExTRI2 (1 up, 1 down); PMID 27918099
- CCND1 (cyclin D1): ExTRI2, GEREDB (2 up, 6 down); PMID 20439707, 27918099, 22037769, 21143913, 10347224, 28599433
- FBXW7 (F-box and WD repeat domain containing 7): ExTRI2 (0 up, 4 down); PMID 21076392, 24899581, 23575666, 36776299
- INSR (insulin receptor): ExTRI2 (0 up, 2 down); PMID 32971903, 15257297, 14761971
- HHIP (hedgehog interacting protein): ExTRI2 (1 up, 1 down); PMID 22381139
- ITPR1 (inositol 1,4,5-trisphosphate receptor type 1): ExTRI2 (0 up, 2 down); PMID 37752084
- SCGB1A1 (secretoglobin family 1A member 1): ExTRI2, TFactS, GEREDB, NTNU Curated (4 up, 1 down); PMID 10745028
- MIR429 (microRNA 429): ExTRI2 (0 up, 2 down); PMID 36776299, 34954904
- PLK1 (polo like kinase 1): ExTRI2; PMID 20439707
- CIITA (class II major histocompatibility complex transactivator): NTNU Curated; PMID 17982082
- CLDN2 (claudin 2): ExTRI2; PMID 31562350
- CLCN1 (chloride voltage-gated channel 1): ExTRI2; PMID 32971903, 28955807

Targets with no sign in the literature, given a positive sign by the database's default rules (43):
- SLC5A8 (solute carrier family 5 member 8): ExTRI2; PMID 16873376
- SOD2 (superoxide dismutase 2): ExTRI2; PMID 30781689
- KLF9 (KLF transcription factor 9): ExTRI2, NTNU Curated; PMID 24220850
- MAPT (microtubule associated protein tau): ExTRI2; PMID 21439371
- ACTN1 (actinin alpha 1): ExTRI2; PMID 12649496
- ATG3 (autophagy related 3): ExTRI2; PMID 28099155
- GADD45G (growth arrest and DNA damage inducible gamma): ExTRI2, TRRUST, DoRothEA_A; PMID 11012671
- HSP90AB1 (heat shock protein 90 alpha family class B member 1): GEREDB; PMID 9003407
- HPX (hemopexin): TFactS
- UBE2V2 (ubiquitin conjugating enzyme E2 V2): ExTRI2; PMID 29120412
- CPOX (coproporphyrinogen oxidase): ExTRI2; PMID 23686770
- HMOX1 (heme oxygenase 1): ExTRI2; PMID 30508596
- A2M (alpha-2-macroglobulin): ExTRI2; PMID 12223092
- TP63 (tumor protein p63): ExTRI2; PMID 17903252
- SLC5A12 (solute carrier family 5 member 12): ExTRI2; PMID 16873376
- ADIPOQ (adiponectin, C1Q and collagen domain containing): ExTRI2, NTNU Curated; PMID 15919796
- CYP4A11 (cytochrome P450 family 4 subfamily A member 11): ExTRI2; PMID 37389895
- PPARGC1A (PPARG coactivator 1 alpha): ExTRI2; PMID 17584738
- SDF4 (stromal cell derived factor 4): ExTRI2; PMID 33953165
- VIP (vasoactive intestinal peptide): TFactS
- MAP1LC3B (microtubule associated protein 1 light chain 3 beta): ExTRI2; PMID 28099155
- SAA3P (serum amyloid A3, pseudogene): TFactS
- CFTR (CF transmembrane conductance regulator): ExTRI2, HTRI, TFactS, DoRothEA_A; PMID 7499410, 12482874
- IL4 (interleukin 4): ExTRI2; PMID 32151175
- MIA (MIA SH3 domain containing): TFactS
- MMP3 (matrix metallopeptidase 3): ExTRI2; PMID 16192306
- CSRP1 (cysteine and glycine rich protein 1): TFactS
- FOS (Fos proto-oncogene, AP-1 transcription factor subunit): ExTRI2; PMID 10531366
- SULT4A1 (sulfotransferase family 4A member 1): ExTRI2; PMID 30606728
- MAFB (MAF bZIP transcription factor B): ExTRI2; PMID 21072181
- ORM1 (orosomucoid 1): ExTRI2, NTNU Curated; PMID 7517869, 9726249
- ABLIM1 (actin binding LIM protein 1): ExTRI2; PMID 25403273
- IL13 (interleukin 13): ExTRI2; PMID 32151175
- PTGIR (prostaglandin I2 receptor): ExTRI2; PMID 22381139
- PLA2G1B (phospholipase A2 group IB): ExTRI2; PMID 25035816
- MCM4 (minichromosome maintenance complex component 4): ExTRI2; PMID 29120412
- FCGRT (Fc gamma receptor and transporter): ExTRI2; PMID 26252948
- IL1A (interleukin 1 alpha): TFactS
- SOX2 (SRY-box transcription factor 2): ExTRI2; PMID 21072181
- CELF1 (CUGBP Elav-like family member 1): ExTRI2; PMID 34996980
- GAPDH (glyceraldehyde-3-phosphate dehydrogenase): HTRI, TRRUST, DoRothEA_A; PMID 12842822
- SOCS3 (suppressor of cytokine signaling 3): ExTRI2; PMID 35902923
- MEF2A (myocyte enhancer factor 2A): ExTRI2; PMID 28512194
